L-leucine(out) + H(+)(out) = L-leucine(in) + H(+)(in)
Rhea reaction RHEA:87779

Participants:
- L-leucine [L-leucine zwitterion] (outside): CHEBI:57427; formula C6H13NO2, charge 0; SMILES CC(C)C[C@H]([NH3+])C(=O)[O-]
- H(+) [hydron] (outside): CHEBI:15378; formula H, charge 1; SMILES [H+]
- L-leucine [L-leucine zwitterion] (inside): CHEBI:57427; formula C6H13NO2, charge 0; SMILES CC(C)C[C@H]([NH3+])C(=O)[O-]
- H(+) [hydron] (inside): CHEBI:15378; formula H, charge 1; SMILES [H+]
Status: approved, transport across a membrane, chemically balanced.
Cross-references: MetaCyc RXN-14649

Enzymes curated in Swiss-Prot (1 proteins, 1 organisms):
- Arabidopsis thaliana (Mouse-ear cress): CAT6, Cationic amino acid transporter 6 (Q9LZ20; physiological direction left-to-right; curator inference; PMID:17052324)

Literature: PMID:8567681, PMID:9148914, PMID:12148530
